# References for The Lactocyclicin Q (Lactocyclicin Q) Family (TC 1.C.53)

Fannin, S., J. Rangel, A.P. Bodurin, T. Yu, B. Mistretta, S. Mali, P. Gunaratne, S.J. Bark, J.O. Ebalunode, A. Khan, W.R. Widger, and M. Sen. (2021). Functional and structural characterization of Hyp730, a highly conserved and dormancy-specific hypothetical membrane protein. Microbiologyopen 10: e1154.
Sawa, N., T. Zendo, J. Kiyofuji, K. Fujita, K. Himeno, J. Nakayama, and K. Sonomoto. (2009). Identification and characterization of lactocyclicin Q, a novel cyclic bacteriocin produced by Lactococcus sp. strain QU 12. Appl. Environ. Microbiol. 75: 1552-1558.
van Belkum, M.J., L.A. Martin-Visscher, and J.C. Vederas. (2011). Structure and genetics of circular bacteriocins. Trends Microbiol. 19: 411-418.
Wescombe, P.A., M. Upton, P. Renault, R.E. Wirawan, D. Power, J.P. Burton, C.N. Chilcott, and J.R. Tagg. (2011). Salivaricin 9, a new lantibiotic produced by Streptococcus salivarius. Microbiology 157: 1290-1299.